Organism: Saccharopolyspora erythraea (strain ATCC 11635 / DSM 40517 / JCM 4748 / NBRC 13426 / NCIMB 8594 / NRRL 2338)

Sub-pathway: UDP from UMP (UMPK route)
Step 1 of 1: Uridylate kinase, gene pyrH (SACE_6036), UniProt A4FMD5, EC 2.7.4.22
  UMP + ATP = UDP + ADP [RHEA:24400]
  Regulation: Inhibited by UTP.
  Location: Cytoplasm
  Function: Catalyzes the reversible phosphorylation of UMP to UDP.
  Evidence for the pathway: by sequence model

Sub-pathway: CTP from UDP
Step 2 of 2: CTP synthase, gene pyrG (SACE_5244), UniProt A4FKA9, EC 6.3.4.2
  UTP + L-glutamine + ATP + H2O = CTP + L-glutamate + ADP + phosphate + 2 H(+) [RHEA:26426]
  L-glutamine + H2O = L-glutamate + NH4(+) [RHEA:15889]
  UTP + NH4(+) + ATP = CTP + ADP + phosphate + 2 H(+) [RHEA:16597]
  Regulation: Allosterically activated by GTP, when glutamine is the substrate; GTP has no effect on the reaction when ammonia is the substrate. The allosteric effector GTP functions by stabilizing the protein conformation that binds the tetrahedral intermediate(s) formed during glutamine hydrolysis. Inhibited by the product CTP, via allosteric rather than competitive inhibition.
  Function: Catalyzes the ATP-dependent amination of UTP to CTP with either L-glutamine or ammonia as the source of nitrogen. Regulates intracellular CTP levels through interactions with the four ribonucleotide triphosphates.
  Evidence for the pathway: by sequence model

Pathway: CTP biosynthesis via de novo pathway (pyrimidine metabolism) in Saccharopolyspora erythraea (strain ATCC 11635 / DSM 40517 / JCM 4748 / NBRC 13426 / NCIMB 8594 / NRRL 2338).
